50+ years of eukaryotic transcription: an expanding universe of factors and mechanisms
50+ years of eukaryotic transcription: an expanding universe of factors and mechanisms. Robert G. Roeder. Nat Struct Mol Biol. ;26(9):783-791. PMC6867066, F2

Assembly of a PIC containing Pol II and general initiation factors (yellow) is nucleated by binding of TFIID to the TATA element of the core promoter. A model for the regulation of PIC assembly and function involves, sequentially: (i) binding of regulatory factors to distal control elements; (ii) regulatory factor interactions with cofactors that modify chromatin structure to facilitate additional factor interactions; and (iii) regulatory factor interactions with cofactors that act after chromatin remodeling to facilitate, through direct interactions, recruitment or function of components the general transcription machinery. Solid black bars indicate direct interactions between the indicated factors. TAFs, TBP-associated factors. AD, activation domain. DBD, DNA binding domain. TSS, transcription start site. Adapted from ref.
